Tocopherol (A–tocopherol, D–tocopherol, G–tocopherol, and B–tocopherol) biosynthetic pathway through the shikimic acid and MEP (Methylerythritol Phosphate) biosynthetic pathways, showing the candidate genes in Z
A Summary of Two Decades of QTL and Candidate Genes That Control Seed Tocopherol Contents in Maize (Zea mays L.). My Abdelmajid Kassem, et al. Genes (Basel). 2024 Apr;15(4). PMC11049817, F1

Tocopherol (α–tocopherol, δ–tocopherol, γ–tocopherol, and β–tocopherol) biosynthetic pathway through the shikimic acid and MEP (Methylerythritol Phosphate) biosynthetic pathways, showing the candidate genes in Z. mays. Abbreviations: Phytyl-P—Phytyl Monophosphate; PEP—Phosphoenolpyruvate; PDP—Phytyldiphosphate; HPP—p-Hydroxyphenylpyruvate; GGDP—Geranylgeranyl Diphosphate; HGA—Homogentisic acid; MPBQ—2-Methyl-6-Phytyl-1,4-Benzoquinol; DMPBQ—2,3-Dimethyl-5-Phytylbenzoquinol; MGGBQ—2-Methyl-6-Geranylgeranyl-1,4-Benzoquinol; DMGGBQ—2,3-Dimethyl-5-Geranylgeranyl-1,4-Benzoquinol; hggt1—Homogentisate Geranylgeranyltransferase; ggdr—Geranylgeranyl Diphosphate Reductase; hppd1—4-Hydroxyphenylpyruvate Dioxygenase; vte1—Tocopherol Cyclase; vte2—Homogentisate Phytyltransferase; vte3—MPBQ/MGGBQ Methyltransferase; vte4—γ-Tocopherol-Methyltransferase; vte5—Phytol Kinase; and vte6—Phytol Phosphate Kinase. Adopted from Baseggio et al. (2019) [36]

Possible Homo sapiens genes, matched automatically to the figure's text: PAEP, PREP, PTPN22, SPTA1, CTSL, NLN, PDP1
